MNXR198404: enoyl-[acyl-carrier-protein] reductase (NADPH, Si-specific)

Reaction: butanoyl-CoA + 3 H(+) + NADP(+) = but-2-enoyl-CoA + NADPH
Mass and charge balanced.
Compounds:
- butanoyl-CoA (MNXM1104300; chebi:57371), C25H38N7O17P3S, charge -4, SMILES CCCC(=O)SCCNC(=O)CCNC(=O)[C@H](O)C(C)(C)COP(=O)([O-])OP(=O)([O-])OC[C@H]1O[C@@H](N2C=NC3=C2N=CN=C3N)[C@H](O)[C@@H]1OP(=O)([O-])[O-]
- H(+) (MNXM1; mnx:PROTON), H, charge 1, SMILES [H+]
- NADP(+) (MNXM5; chebi:58349), C21H25N7O17P3, charge -3, SMILES NC(=O)C1=CC=C[N+]([C@@H]2O[C@H](COP(=O)([O-])OP(=O)([O-])OC[C@H]3O[C@@H](N4C=NC5=C4N=CN=C5N)[C@H](OP(=O)([O-])[O-])[C@@H]3O)[C@@H](O)[C@H]2O)=C1
- but-2-enoyl-CoA (MNXM1363935; chebi:36926), C25H40N7O17P3S, charge 0, SMILES CC=CC(=O)SCCNC(=O)CCNC(=O)[C@H](O)C(C)(C)COP(=O)(O)OP(=O)(O)OC[C@H]1O[C@@H](N2C=NC3=C2N=CN=C3N)[C@H](O)[C@@H]1OP(=O)(O)O
- NADPH (MNXM738702; chebi:57783), C21H26N7O17P3, charge -4, SMILES NC(=O)C1=CN([C@@H]2O[C@H](COP(=O)([O-])OP(=O)([O-])OC[C@H]3O[C@@H](N4C=NC5=C4N=CN=C5N)[C@H](OP(=O)([O-])[O-])[C@@H]3O)[C@@H](O)[C@H]2O)C=CC1
EC numbers: 1.3.1.10 (enoyl-[acyl-carrier-protein] reductase (NADPH, Si-specific)); 1.3.1.104 (enoyl-[acyl-carrier-protein] reductase); 1.3.1.38 (trans-2-enoyl-CoA reductase (NADPH)); 1.3.1.44 (trans-2-enoyl-CoA reductase (NAD(+)))

The same reaction in each source database:
- SABIO-RK 7647: H+ + NADPH + Crotonoyl-CoA = NADP+ + Butanoyl-CoA
